# taurine transport system ATP-binding protein
KEGG ortholog K10831
Symbol: tauB
EC: 7.6.2.7

Pathways:
* Sulfur metabolism (map00920)
* ABC transporters (map02010)

Functional classification:
* KEGG Orthology (KO) > Brite Hierarchies > Protein families: signaling and cellular processes > Transporters
* Enzymes > 7. Translocases > 7.6  Catalysing the translocation of other compounds > 7.6.2  Linked to the hydrolysis of a nucleoside triphosphate > 7.6.2.7  ABC-type taurine transporter
* Transporters > ABC transporters, prokaryotic type > Mineral and organic ion transporters > Taurine transporter

Genes in model organisms:
* Escherichia coli K-12 MG1655: tauB
* Pseudomonas aeruginosa PAO1: PA3937

Cross-references:
* COG: COG4525
* GO: 0015411
* TC: 3.A.1.17.1 3.A.1.17.4

References:
* van der Ploeg JR et al. Identification of sulfate starvation-regulated genes in Escherichia coli: a gene cluster involved in the utilization of taurine as a sulfur source. J Bacteriol 178:5438-46 (1996) PMID:8808933
* Javaux C et al. Functional characteristics of TauA binding protein from TauABC Escherichia coli system. Protein J 26:231-8 (2007) doi:10.1007/s10930-006-9064-x
* Krejcik Z et al. Sulfoacetate released during the assimilation of taurine-nitrogen by Neptuniibacter caesariensis: purification of sulfoacetaldehyde dehydrogenase. Arch Microbiol 190:159-68 (2008) doi:10.1007/s00203-008-0386-2
